L-histidine biosynthesis in Dinoroseobacter shibae (strain DSM 16493 / NCIMB 14021 / DFL 12)

Class: Amino-acid biosynthesis

Sub-pathway: L-histidine from 5-phospho-alpha-D-ribose 1-diphosphate
Step 2 of 9: Phosphoribosyl-ATP pyrophosphatase, gene hisE (Dshi_2575), UniProt A8LSV9, EC 3.6.1.31
  1-(5-phospho-beta-D-ribosyl)-ATP + H2O = 1-(5-phospho-beta-D-ribosyl)-5'-AMP + diphosphate + H(+) [RHEA:22828]
  Location: Cytoplasm
  Evidence for the pathway: by sequence model
Step 3 of 9: Phosphoribosyl-AMP cyclohydrolase, gene hisI (Dshi_1515), UniProt A8LK58, EC 3.5.4.19
  1-(5-phospho-beta-D-ribosyl)-5'-AMP + H2O = 1-(5-phospho-beta-D-ribosyl)-5-[(5-phospho-beta-D-ribosylamino)methylideneamino]imidazole-4-carboxamide [RHEA:20049]
  Cofactors: Mg(2+), Zn(2+)
  Location: Cytoplasm
  Evidence for the pathway: by sequence model
Step 4 of 9: 1-(5-phosphoribosyl)-5-[(5-phosphoribosylamino)methylideneamino] imidazole-4-carboxamide isomerase, gene hisA (Dshi_2578), UniProt A8LHX7, EC 5.3.1.16
  1-(5-phospho-beta-D-ribosyl)-5-[(5-phospho-beta-D-ribosylamino)methylideneamino]imidazole-4-carboxamide = 5-[(5-phospho-1-deoxy-D-ribulos-1-ylimino)methylamino]-1-(5-phospho-beta-D-ribosyl)imidazole-4-carboxamide [RHEA:15469]
  Location: Cytoplasm
  Evidence for the pathway: by sequence model
Step 5 of 9: Imidazole glycerol phosphate synthase subunit HisF, gene hisF (Dshi_2576), UniProt A8LHX5, EC 4.3.2.10
  5-[(5-phospho-1-deoxy-D-ribulos-1-ylimino)methylamino]-1-(5-phospho-beta-D-ribosyl)imidazole-4-carboxamide + L-glutamine = D-erythro-1-(imidazol-4-yl)glycerol 3-phosphate + 5-amino-1-(5-phospho-beta-D-ribosyl)imidazole-4-carboxamide + L-glutamate + H(+) [RHEA:24793]
  Location: Cytoplasm
  Function: IGPS catalyzes the conversion of PRFAR and glutamine to IGP, AICAR and glutamate. The HisF subunit catalyzes the cyclization activity that produces IGP and AICAR from PRFAR using the ammonia provided by the HisH subunit.
  Evidence for the pathway: by sequence model
Step 6 of 9: Imidazoleglycerol-phosphate dehydratase, gene hisB (Dshi_0794), UniProt A8LQZ6, EC 4.2.1.19
  D-erythro-1-(imidazol-4-yl)glycerol 3-phosphate = 3-(imidazol-4-yl)-2-oxopropyl phosphate + H2O [RHEA:11040]
  Location: Cytoplasm
  Evidence for the pathway: by sequence model
Step 7 of 9: Histidinol-phosphate aminotransferase, gene hisC (Dshi_2946), UniProt A8LK96, EC 2.6.1.9
  L-histidinol phosphate + 2-oxoglutarate = 3-(imidazol-4-yl)-2-oxopropyl phosphate + L-glutamate [RHEA:23744]
  Cofactors: pyridoxal 5'-phosphate
  Evidence for the pathway: by sequence model
